Taz1p (UniProt N1NWI7) (part 12 of 35)

Organism: Saccharomyces cerevisiae S288C

Reactions:
2-MLCL(16:0/16:0/16:0/0:0) => CL(14:0/15:0/16:1(11Z)/27:1(11Z))
2-MLCL(16:0/16:0/16:0/0:0) => CL(14:0/15:0/16:1(11Z)/27:1(9Z))
2-MLCL(14:0/15:0/16:1(9Z)/0:0) => CL(14:0/15:0/16:1(9Z)/23:1(11Z))
2-MLCL(14:0/15:0/16:1(9Z)/0:0) => CL(14:0/15:0/16:1(9Z)/23:1(9Z))
2-MLCL(14:0/15:0/16:1(9Z)/0:0) => CL(14:0/15:0/16:1(9Z)/25:0)
2-MLCL(14:0/15:0/16:1(9Z)/0:0) => CL(14:0/15:0/16:1(9Z)/25:1(11Z))
2-MLCL(14:0/15:0/16:1(9Z)/0:0) => CL(14:0/15:0/16:1(9Z)/25:1(9Z))
2-MLCL(14:0/15:0/16:1(9Z)/0:0) => CL(14:0/15:0/16:1(9Z)/27:0)
2-MLCL(14:0/15:0/16:1(9Z)/0:0) => CL(14:0/15:0/16:1(9Z)/27:1(11Z))
2-MLCL(14:0/15:0/16:1(9Z)/0:0) => CL(14:0/15:0/16:1(9Z)/27:1(9Z))
2-MLCL(14:0/15:0/18:0/0:0) => CL(14:0/15:0/18:0/23:1(11Z))
2-MLCL(14:0/15:0/18:0/0:0) => CL(14:0/15:0/18:0/23:1(9Z))
2-MLCL(14:0/15:0/18:0/0:0) => CL(14:0/15:0/18:0/25:0)
2-MLCL(14:0/15:0/18:0/0:0) => CL(14:0/15:0/18:0/25:1(11Z))
2-MLCL(14:0/15:0/18:0/0:0) => CL(14:0/15:0/18:0/25:1(9Z))
2-MLCL(16:0/16:0/16:0/0:0) => CL(14:0/15:0/18:1(11Z)/23:1(11Z))
2-MLCL(16:0/16:0/16:0/0:0) => CL(14:0/15:0/18:1(11Z)/23:1(9Z))
2-MLCL(16:0/16:0/16:0/0:0) => CL(14:0/15:0/18:1(11Z)/25:0)
2-MLCL(16:0/16:0/16:0/0:0) => CL(14:0/15:0/18:1(11Z)/25:1(11Z))
2-MLCL(16:0/16:0/16:0/0:0) => CL(14:0/15:0/18:1(11Z)/25:1(9Z))
2-MLCL(16:0/16:0/16:0/0:0) => CL(14:0/15:0/18:1(9Z)/23:1(11Z))
2-MLCL(16:0/16:0/16:0/0:0) => CL(14:0/15:0/18:1(9Z)/23:1(9Z))
2-MLCL(16:0/16:0/16:0/0:0) => CL(14:0/15:0/18:1(9Z)/25:0)
2-MLCL(16:0/16:0/16:0/0:0) => CL(14:0/15:0/18:1(9Z)/25:1(11Z))
2-MLCL(16:0/16:0/16:0/0:0) => CL(14:0/15:0/18:1(9Z)/25:1(9Z))
2-MLCL(14:0/15:0/20:0/0:0) => CL(14:0/15:0/20:0/23:1(11Z))
2-MLCL(14:0/15:0/20:0/0:0) => CL(14:0/15:0/20:0/23:1(9Z))
2-MLCL(16:0/16:0/16:0/0:0) => CL(14:0/15:0/20:1(11Z)/23:1(11Z))
2-MLCL(16:0/16:0/16:0/0:0) => CL(14:0/15:0/20:1(11Z)/23:1(9Z))
2-MLCL(16:0/16:0/16:0/0:0) => CL(14:0/15:0/20:1(13Z)/23:1(11Z))
2-MLCL(16:0/16:0/16:0/0:0) => CL(14:0/15:0/20:1(13Z)/23:1(9Z))
2-MLCL(16:0/16:0/16:0/0:0) => CL(14:0/15:1(11Z)/15:1(11Z)/16:0)
2-MLCL(16:0/16:0/16:0/0:0) => CL(14:0/15:1(11Z)/15:1(11Z)/16:1(11Z))
2-MLCL(16:0/16:0/16:0/0:0) => CL(14:0/15:1(11Z)/15:1(11Z)/16:1(9Z))
2-MLCL(16:0/16:0/16:0/0:0) => CL(14:0/15:1(11Z)/15:1(11Z)/18:0)
2-MLCL(16:0/16:0/16:0/0:0) => CL(14:0/15:1(11Z)/15:1(11Z)/18:1(11Z))
2-MLCL(16:0/16:0/16:0/0:0) => CL(14:0/15:1(11Z)/15:1(11Z)/18:1(9Z))
2-MLCL(16:0/16:0/16:0/0:0) => CL(14:0/15:1(11Z)/15:1(11Z)/20:0)
2-MLCL(16:0/16:0/16:0/0:0) => CL(14:0/15:1(11Z)/15:1(11Z)/20:1(11Z))
2-MLCL(16:0/16:0/16:0/0:0) => CL(14:0/15:1(11Z)/15:1(11Z)/20:1(13Z))
2-MLCL(16:0/16:0/16:0/0:0) => CL(14:0/15:1(11Z)/15:1(11Z)/22:0)
2-MLCL(16:0/16:0/16:0/0:0) => CL(14:0/15:1(11Z)/15:1(11Z)/22:1(11Z))
2-MLCL(16:0/16:0/16:0/0:0) => CL(14:0/15:1(11Z)/15:1(11Z)/22:1(9Z))
2-MLCL(16:0/16:0/16:0/0:0) => CL(14:0/15:1(11Z)/15:1(11Z)/24:0)
2-MLCL(16:0/16:0/16:0/0:0) => CL(14:0/15:1(11Z)/15:1(11Z)/24:1(11Z))
2-MLCL(16:0/16:0/16:0/0:0) => CL(14:0/15:1(11Z)/15:1(11Z)/24:1(9Z))
2-MLCL(16:0/16:0/16:0/0:0) => CL(14:0/15:1(11Z)/15:1(11Z)/26:0)
2-MLCL(16:0/16:0/16:0/0:0) => CL(14:0/15:1(11Z)/15:1(11Z)/26:1(11Z))
2-MLCL(16:0/16:0/16:0/0:0) => CL(14:0/15:1(11Z)/15:1(11Z)/26:1(9Z))
2-MLCL(16:0/16:0/16:0/0:0) => CL(14:0/15:1(11Z)/15:1(11Z)/28:0)
2-MLCL(16:0/16:0/16:0/0:0) => CL(14:0/15:1(11Z)/15:1(11Z)/28:1(11Z))
2-MLCL(16:0/16:0/16:0/0:0) => CL(14:0/15:1(11Z)/15:1(11Z)/28:1(9Z))
2-MLCL(16:0/16:0/16:0/0:0) => CL(14:0/15:1(11Z)/15:1(9Z)/16:0)
2-MLCL(16:0/16:0/16:0/0:0) => CL(14:0/15:1(11Z)/15:1(9Z)/16:1(11Z))
2-MLCL(16:0/16:0/16:0/0:0) => CL(14:0/15:1(11Z)/15:1(9Z)/16:1(9Z))
2-MLCL(16:0/16:0/16:0/0:0) => CL(14:0/15:1(11Z)/15:1(9Z)/18:0)
2-MLCL(16:0/16:0/16:0/0:0) => CL(14:0/15:1(11Z)/15:1(9Z)/18:1(11Z))
2-MLCL(16:0/16:0/16:0/0:0) => CL(14:0/15:1(11Z)/15:1(9Z)/18:1(9Z))
2-MLCL(16:0/16:0/16:0/0:0) => CL(14:0/15:1(11Z)/15:1(9Z)/20:0)
2-MLCL(16:0/16:0/16:0/0:0) => CL(14:0/15:1(11Z)/15:1(9Z)/20:1(11Z))
2-MLCL(16:0/16:0/16:0/0:0) => CL(14:0/15:1(11Z)/15:1(9Z)/20:1(13Z))
2-MLCL(16:0/16:0/16:0/0:0) => CL(14:0/15:1(11Z)/15:1(9Z)/22:0)
2-MLCL(16:0/16:0/16:0/0:0) => CL(14:0/15:1(11Z)/15:1(9Z)/22:1(11Z))
2-MLCL(16:0/16:0/16:0/0:0) => CL(14:0/15:1(11Z)/15:1(9Z)/22:1(9Z))
2-MLCL(16:0/16:0/16:0/0:0) => CL(14:0/15:1(11Z)/15:1(9Z)/24:0)
2-MLCL(16:0/16:0/16:0/0:0) => CL(14:0/15:1(11Z)/15:1(9Z)/24:1(11Z))
2-MLCL(16:0/16:0/16:0/0:0) => CL(14:0/15:1(11Z)/15:1(9Z)/24:1(9Z))
2-MLCL(16:0/16:0/16:0/0:0) => CL(14:0/15:1(11Z)/15:1(9Z)/26:0)
2-MLCL(16:0/16:0/16:0/0:0) => CL(14:0/15:1(11Z)/15:1(9Z)/26:1(11Z))
2-MLCL(16:0/16:0/16:0/0:0) => CL(14:0/15:1(11Z)/15:1(9Z)/26:1(9Z))
2-MLCL(16:0/16:0/16:0/0:0) => CL(14:0/15:1(11Z)/15:1(9Z)/28:0)
2-MLCL(16:0/16:0/16:0/0:0) => CL(14:0/15:1(11Z)/15:1(9Z)/28:1(11Z))
2-MLCL(16:0/16:0/16:0/0:0) => CL(14:0/15:1(11Z)/15:1(9Z)/28:1(9Z))
2-MLCL(16:0/16:0/16:0/0:0) => CL(14:0/15:1(11Z)/16:0/23:1(11Z))
2-MLCL(16:0/16:0/16:0/0:0) => CL(14:0/15:1(11Z)/16:0/23:1(9Z))
2-MLCL(16:0/16:0/16:0/0:0) => CL(14:0/15:1(11Z)/16:0/25:0)
2-MLCL(16:0/16:0/16:0/0:0) => CL(14:0/15:1(11Z)/16:0/25:1(11Z))
2-MLCL(16:0/16:0/16:0/0:0) => CL(14:0/15:1(11Z)/16:0/25:1(9Z))
2-MLCL(16:0/16:0/16:0/0:0) => CL(14:0/15:1(11Z)/16:0/27:0)
2-MLCL(16:0/16:0/16:0/0:0) => CL(14:0/15:1(11Z)/16:0/27:1(11Z))
2-MLCL(16:0/16:0/16:0/0:0) => CL(14:0/15:1(11Z)/16:0/27:1(9Z))
2-MLCL(16:0/16:0/16:0/0:0) => CL(14:0/15:1(11Z)/16:1(11Z)/23:1(11Z))
2-MLCL(16:0/16:0/16:0/0:0) => CL(14:0/15:1(11Z)/16:1(11Z)/23:1(9Z))
2-MLCL(16:0/16:0/16:0/0:0) => CL(14:0/15:1(11Z)/16:1(11Z)/25:0)
2-MLCL(16:0/16:0/16:0/0:0) => CL(14:0/15:1(11Z)/16:1(11Z)/25:1(11Z))
2-MLCL(16:0/16:0/16:0/0:0) => CL(14:0/15:1(11Z)/16:1(11Z)/25:1(9Z))
2-MLCL(16:0/16:0/16:0/0:0) => CL(14:0/15:1(11Z)/16:1(11Z)/27:0)
2-MLCL(16:0/16:0/16:0/0:0) => CL(14:0/15:1(11Z)/16:1(11Z)/27:1(11Z))
2-MLCL(16:0/16:0/16:0/0:0) => CL(14:0/15:1(11Z)/16:1(11Z)/27:1(9Z))
2-MLCL(16:0/16:0/16:0/0:0) => CL(14:0/15:1(11Z)/16:1(9Z)/23:1(11Z))
2-MLCL(16:0/16:0/16:0/0:0) => CL(14:0/15:1(11Z)/16:1(9Z)/23:1(9Z))
2-MLCL(16:0/16:0/16:0/0:0) => CL(14:0/15:1(11Z)/16:1(9Z)/25:0)
2-MLCL(16:0/16:0/16:0/0:0) => CL(14:0/15:1(11Z)/16:1(9Z)/25:1(11Z))
2-MLCL(16:0/16:0/16:0/0:0) => CL(14:0/15:1(11Z)/16:1(9Z)/25:1(9Z))
2-MLCL(16:0/16:0/16:0/0:0) => CL(14:0/15:1(11Z)/16:1(9Z)/27:0)
2-MLCL(16:0/16:0/16:0/0:0) => CL(14:0/15:1(11Z)/16:1(9Z)/27:1(11Z))
2-MLCL(16:0/16:0/16:0/0:0) => CL(14:0/15:1(11Z)/16:1(9Z)/27:1(9Z))
2-MLCL(16:0/16:0/16:0/0:0) => CL(14:0/15:1(11Z)/18:0/23:1(11Z))
2-MLCL(16:0/16:0/16:0/0:0) => CL(14:0/15:1(11Z)/18:0/23:1(9Z))
2-MLCL(16:0/16:0/16:0/0:0) => CL(14:0/15:1(11Z)/18:0/25:0)
2-MLCL(16:0/16:0/16:0/0:0) => CL(14:0/15:1(11Z)/18:0/25:1(11Z))
2-MLCL(16:0/16:0/16:0/0:0) => CL(14:0/15:1(11Z)/18:0/25:1(9Z))
2-MLCL(16:0/16:0/16:0/0:0) => CL(14:0/15:1(11Z)/18:1(11Z)/23:1(11Z))
2-MLCL(16:0/16:0/16:0/0:0) => CL(14:0/15:1(11Z)/18:1(11Z)/23:1(9Z))
2-MLCL(16:0/16:0/16:0/0:0) => CL(14:0/15:1(11Z)/18:1(11Z)/25:0)
2-MLCL(16:0/16:0/16:0/0:0) => CL(14:0/15:1(11Z)/18:1(11Z)/25:1(11Z))
2-MLCL(16:0/16:0/16:0/0:0) => CL(14:0/15:1(11Z)/18:1(11Z)/25:1(9Z))
2-MLCL(16:0/16:0/16:0/0:0) => CL(14:0/15:1(11Z)/18:1(9Z)/23:1(11Z))
2-MLCL(16:0/16:0/16:0/0:0) => CL(14:0/15:1(11Z)/18:1(9Z)/23:1(9Z))
2-MLCL(16:0/16:0/16:0/0:0) => CL(14:0/15:1(11Z)/18:1(9Z)/25:0)
2-MLCL(16:0/16:0/16:0/0:0) => CL(14:0/15:1(11Z)/18:1(9Z)/25:1(11Z))
2-MLCL(16:0/16:0/16:0/0:0) => CL(14:0/15:1(11Z)/18:1(9Z)/25:1(9Z))
2-MLCL(16:0/16:0/16:0/0:0) => CL(14:0/15:1(11Z)/20:0/23:1(11Z))
2-MLCL(16:0/16:0/16:0/0:0) => CL(14:0/15:1(11Z)/20:0/23:1(9Z))
2-MLCL(16:0/16:0/16:0/0:0) => CL(14:0/15:1(11Z)/20:1(11Z)/23:1(11Z))
2-MLCL(16:0/16:0/16:0/0:0) => CL(14:0/15:1(11Z)/20:1(11Z)/23:1(9Z))
2-MLCL(16:0/16:0/16:0/0:0) => CL(14:0/15:1(11Z)/20:1(13Z)/23:1(11Z))
2-MLCL(16:0/16:0/16:0/0:0) => CL(14:0/15:1(11Z)/20:1(13Z)/23:1(9Z))
2-MLCL(16:0/16:0/16:0/0:0) => CL(14:0/15:1(9Z)/15:1(11Z)/16:0)
2-MLCL(16:0/16:0/16:0/0:0) => CL(14:0/15:1(9Z)/15:1(11Z)/16:1(11Z))
2-MLCL(16:0/16:0/16:0/0:0) => CL(14:0/15:1(9Z)/15:1(11Z)/16:1(9Z))
2-MLCL(16:0/16:0/16:0/0:0) => CL(14:0/15:1(9Z)/15:1(11Z)/18:0)
2-MLCL(16:0/16:0/16:0/0:0) => CL(14:0/15:1(9Z)/15:1(11Z)/18:1(11Z))
2-MLCL(16:0/16:0/16:0/0:0) => CL(14:0/15:1(9Z)/15:1(11Z)/18:1(9Z))
2-MLCL(16:0/16:0/16:0/0:0) => CL(14:0/15:1(9Z)/15:1(11Z)/20:0)
2-MLCL(16:0/16:0/16:0/0:0) => CL(14:0/15:1(9Z)/15:1(11Z)/20:1(11Z))
2-MLCL(16:0/16:0/16:0/0:0) => CL(14:0/15:1(9Z)/15:1(11Z)/20:1(13Z))
2-MLCL(16:0/16:0/16:0/0:0) => CL(14:0/15:1(9Z)/15:1(11Z)/22:0)
2-MLCL(16:0/16:0/16:0/0:0) => CL(14:0/15:1(9Z)/15:1(11Z)/22:1(11Z))
2-MLCL(16:0/16:0/16:0/0:0) => CL(14:0/15:1(9Z)/15:1(11Z)/22:1(9Z))
2-MLCL(16:0/16:0/16:0/0:0) => CL(14:0/15:1(9Z)/15:1(11Z)/24:0)
2-MLCL(16:0/16:0/16:0/0:0) => CL(14:0/15:1(9Z)/15:1(11Z)/24:1(11Z))
2-MLCL(16:0/16:0/16:0/0:0) => CL(14:0/15:1(9Z)/15:1(11Z)/24:1(9Z))
2-MLCL(16:0/16:0/16:0/0:0) => CL(14:0/15:1(9Z)/15:1(11Z)/26:0)
2-MLCL(16:0/16:0/16:0/0:0) => CL(14:0/15:1(9Z)/15:1(11Z)/26:1(11Z))
2-MLCL(16:0/16:0/16:0/0:0) => CL(14:0/15:1(9Z)/15:1(11Z)/26:1(9Z))
2-MLCL(16:0/16:0/16:0/0:0) => CL(14:0/15:1(9Z)/15:1(11Z)/28:0)
2-MLCL(16:0/16:0/16:0/0:0) => CL(14:0/15:1(9Z)/15:1(11Z)/28:1(11Z))
2-MLCL(16:0/16:0/16:0/0:0) => CL(14:0/15:1(9Z)/15:1(11Z)/28:1(9Z))
2-MLCL(15:1(9Z)/15:1(9Z)/16:0/0:0) => CL(14:0/15:1(9Z)/15:1(9Z)/16:0)
2-MLCL(14:0/15:1(9Z)/15:1(9Z)/0:0) => CL(14:0/15:1(9Z)/15:1(9Z)/16:1(11Z))
2-MLCL(14:0/15:1(9Z)/15:1(9Z)/0:0) => CL(14:0/15:1(9Z)/15:1(9Z)/16:1(9Z))
2-MLCL(14:0/15:1(9Z)/15:1(9Z)/0:0) => CL(14:0/15:1(9Z)/15:1(9Z)/18:0)
2-MLCL(14:0/15:1(9Z)/15:1(9Z)/0:0) => CL(14:0/15:1(9Z)/15:1(9Z)/18:1(11Z))
2-MLCL(14:0/15:1(9Z)/15:1(9Z)/0:0) => CL(14:0/15:1(9Z)/15:1(9Z)/18:1(9Z))
2-MLCL(14:0/15:1(9Z)/15:1(9Z)/0:0) => CL(14:0/15:1(9Z)/15:1(9Z)/20:0)
2-MLCL(14:0/15:1(9Z)/15:1(9Z)/0:0) => CL(14:0/15:1(9Z)/15:1(9Z)/20:1(11Z))
2-MLCL(14:0/15:1(9Z)/15:1(9Z)/0:0) => CL(14:0/15:1(9Z)/15:1(9Z)/20:1(13Z))
2-MLCL(14:0/15:1(9Z)/15:1(9Z)/0:0) => CL(14:0/15:1(9Z)/15:1(9Z)/22:0)
2-MLCL(14:0/15:1(9Z)/15:1(9Z)/0:0) => CL(14:0/15:1(9Z)/15:1(9Z)/22:1(11Z))
2-MLCL(14:0/15:1(9Z)/15:1(9Z)/0:0) => CL(14:0/15:1(9Z)/15:1(9Z)/22:1(9Z))
2-MLCL(14:0/15:1(9Z)/15:1(9Z)/0:0) => CL(14:0/15:1(9Z)/15:1(9Z)/24:0)
2-MLCL(14:0/15:1(9Z)/15:1(9Z)/0:0) => CL(14:0/15:1(9Z)/15:1(9Z)/24:1(11Z))
2-MLCL(14:0/15:1(9Z)/15:1(9Z)/0:0) => CL(14:0/15:1(9Z)/15:1(9Z)/24:1(9Z))
2-MLCL(14:0/15:1(9Z)/15:1(9Z)/0:0) => CL(14:0/15:1(9Z)/15:1(9Z)/26:0)
2-MLCL(14:0/15:1(9Z)/15:1(9Z)/0:0) => CL(14:0/15:1(9Z)/15:1(9Z)/26:1(11Z))
2-MLCL(14:0/15:1(9Z)/15:1(9Z)/0:0) => CL(14:0/15:1(9Z)/15:1(9Z)/26:1(9Z))
2-MLCL(14:0/15:1(9Z)/15:1(9Z)/0:0) => CL(14:0/15:1(9Z)/15:1(9Z)/28:0)
2-MLCL(14:0/15:1(9Z)/15:1(9Z)/0:0) => CL(14:0/15:1(9Z)/15:1(9Z)/28:1(11Z))
2-MLCL(14:0/15:1(9Z)/15:1(9Z)/0:0) => CL(14:0/15:1(9Z)/15:1(9Z)/28:1(9Z))
2-MLCL(14:0/15:1(9Z)/16:0/0:0) => CL(14:0/15:1(9Z)/16:0/23:1(11Z))
2-MLCL(14:0/15:1(9Z)/16:0/0:0) => CL(14:0/15:1(9Z)/16:0/23:1(9Z))
2-MLCL(14:0/15:1(9Z)/16:0/0:0) => CL(14:0/15:1(9Z)/16:0/25:0)
2-MLCL(14:0/15:1(9Z)/16:0/0:0) => CL(14:0/15:1(9Z)/16:0/25:1(11Z))
2-MLCL(14:0/15:1(9Z)/16:0/0:0) => CL(14:0/15:1(9Z)/16:0/25:1(9Z))
2-MLCL(14:0/15:1(9Z)/16:0/0:0) => CL(14:0/15:1(9Z)/16:0/27:0)
2-MLCL(14:0/15:1(9Z)/16:0/0:0) => CL(14:0/15:1(9Z)/16:0/27:1(11Z))
2-MLCL(14:0/15:1(9Z)/16:0/0:0) => CL(14:0/15:1(9Z)/16:0/27:1(9Z))
2-MLCL(16:0/16:0/16:0/0:0) => CL(14:0/15:1(9Z)/16:1(11Z)/23:1(11Z))
2-MLCL(16:0/16:0/16:0/0:0) => CL(14:0/15:1(9Z)/16:1(11Z)/23:1(9Z))
2-MLCL(16:0/16:0/16:0/0:0) => CL(14:0/15:1(9Z)/16:1(11Z)/25:0)
2-MLCL(16:0/16:0/16:0/0:0) => CL(14:0/15:1(9Z)/16:1(11Z)/25:1(11Z))
2-MLCL(16:0/16:0/16:0/0:0) => CL(14:0/15:1(9Z)/16:1(11Z)/25:1(9Z))
2-MLCL(16:0/16:0/16:0/0:0) => CL(14:0/15:1(9Z)/16:1(11Z)/27:0)
2-MLCL(16:0/16:0/16:0/0:0) => CL(14:0/15:1(9Z)/16:1(11Z)/27:1(11Z))
2-MLCL(16:0/16:0/16:0/0:0) => CL(14:0/15:1(9Z)/16:1(11Z)/27:1(9Z))
2-MLCL(14:0/15:1(9Z)/16:1(9Z)/0:0) => CL(14:0/15:1(9Z)/16:1(9Z)/23:1(11Z))
2-MLCL(14:0/15:1(9Z)/16:1(9Z)/0:0) => CL(14:0/15:1(9Z)/16:1(9Z)/23:1(9Z))
2-MLCL(14:0/15:1(9Z)/16:1(9Z)/0:0) => CL(14:0/15:1(9Z)/16:1(9Z)/25:0)
2-MLCL(14:0/15:1(9Z)/16:1(9Z)/0:0) => CL(14:0/15:1(9Z)/16:1(9Z)/25:1(11Z))
2-MLCL(14:0/15:1(9Z)/16:1(9Z)/0:0) => CL(14:0/15:1(9Z)/16:1(9Z)/25:1(9Z))
2-MLCL(14:0/15:1(9Z)/16:1(9Z)/0:0) => CL(14:0/15:1(9Z)/16:1(9Z)/27:0)
2-MLCL(14:0/15:1(9Z)/16:1(9Z)/0:0) => CL(14:0/15:1(9Z)/16:1(9Z)/27:1(11Z))
2-MLCL(14:0/15:1(9Z)/16:1(9Z)/0:0) => CL(14:0/15:1(9Z)/16:1(9Z)/27:1(9Z))
2-MLCL(16:0/16:0/16:0/0:0) => CL(14:0/15:1(9Z)/18:0/23:1(11Z))
2-MLCL(16:0/16:0/16:0/0:0) => CL(14:0/15:1(9Z)/18:0/23:1(9Z))
2-MLCL(16:0/16:0/16:0/0:0) => CL(14:0/15:1(9Z)/18:0/25:0)
2-MLCL(16:0/16:0/16:0/0:0) => CL(14:0/15:1(9Z)/18:0/25:1(11Z))
2-MLCL(16:0/16:0/16:0/0:0) => CL(14:0/15:1(9Z)/18:0/25:1(9Z))
2-MLCL(16:0/16:0/16:0/0:0) => CL(14:0/15:1(9Z)/18:1(11Z)/23:1(11Z))
2-MLCL(16:0/16:0/16:0/0:0) => CL(14:0/15:1(9Z)/18:1(11Z)/23:1(9Z))
2-MLCL(16:0/16:0/16:0/0:0) => CL(14:0/15:1(9Z)/18:1(11Z)/25:0)
2-MLCL(16:0/16:0/16:0/0:0) => CL(14:0/15:1(9Z)/18:1(11Z)/25:1(11Z))
2-MLCL(16:0/16:0/16:0/0:0) => CL(14:0/15:1(9Z)/18:1(11Z)/25:1(9Z))
2-MLCL(16:0/16:0/16:0/0:0) => CL(14:0/15:1(9Z)/18:1(9Z)/23:1(11Z))
2-MLCL(16:0/16:0/16:0/0:0) => CL(14:0/15:1(9Z)/18:1(9Z)/23:1(9Z))
2-MLCL(16:0/16:0/16:0/0:0) => CL(14:0/15:1(9Z)/18:1(9Z)/25:0)
2-MLCL(16:0/16:0/16:0/0:0) => CL(14:0/15:1(9Z)/18:1(9Z)/25:1(11Z))
2-MLCL(16:0/16:0/16:0/0:0) => CL(14:0/15:1(9Z)/18:1(9Z)/25:1(9Z))
2-MLCL(16:0/16:0/16:0/0:0) => CL(14:0/15:1(9Z)/20:0/23:1(11Z))
2-MLCL(16:0/16:0/16:0/0:0) => CL(14:0/15:1(9Z)/20:0/23:1(9Z))
2-MLCL(16:0/16:0/16:0/0:0) => CL(14:0/15:1(9Z)/20:1(11Z)/23:1(11Z))
2-MLCL(16:0/16:0/16:0/0:0) => CL(14:0/15:1(9Z)/20:1(11Z)/23:1(9Z))
2-MLCL(16:0/16:0/16:0/0:0) => CL(14:0/15:1(9Z)/20:1(13Z)/23:1(11Z))
2-MLCL(16:0/16:0/16:0/0:0) => CL(14:0/15:1(9Z)/20:1(13Z)/23:1(9Z))
2-MLCL(16:0/16:0/16:0/0:0) => CL(14:0/16:0/14:0/16:0)
2-MLCL(16:0/16:0/16:0/0:0) => CL(14:0/16:0/16:0/16:0)
2-MLCL(14:0/16:0/16:0/0:0) => CL(14:0/16:0/16:0/16:1(11Z))
2-MLCL(14:0/16:0/16:0/0:0) => CL(14:0/16:0/16:0/16:1(9Z))
2-MLCL(16:0/16:0/18:0/0:0) => CL(14:0/16:0/16:0/18:0)
2-MLCL(14:0/16:0/16:0/0:0) => CL(14:0/16:0/16:0/18:1(11Z))
2-MLCL(14:0/16:0/16:0/0:0) => CL(14:0/16:0/16:0/18:1(9Z))
2-MLCL(16:0/16:0/20:0/0:0) => CL(14:0/16:0/16:0/20:0)
2-MLCL(14:0/16:0/16:0/0:0) => CL(14:0/16:0/16:0/20:1(11Z))
2-MLCL(14:0/16:0/16:0/0:0) => CL(14:0/16:0/16:0/20:1(13Z))
2-MLCL(16:0/16:0/22:0/0:0) => CL(14:0/16:0/16:0/22:0)
2-MLCL(14:0/16:0/16:0/0:0) => CL(14:0/16:0/16:0/22:1(11Z))
2-MLCL(14:0/16:0/16:0/0:0) => CL(14:0/16:0/16:0/22:1(9Z))
2-MLCL(16:0/16:0/24:0/0:0) => CL(14:0/16:0/16:0/24:0)
2-MLCL(14:0/16:0/16:0/0:0) => CL(14:0/16:0/16:0/24:1(11Z))
2-MLCL(14:0/16:0/16:0/0:0) => CL(14:0/16:0/16:0/24:1(9Z))
2-MLCL(14:0/16:0/16:0/0:0) => CL(14:0/16:0/16:0/26:0)
2-MLCL(14:0/16:0/16:0/0:0) => CL(14:0/16:0/16:0/26:1(11Z))
2-MLCL(14:0/16:0/16:0/0:0) => CL(14:0/16:0/16:0/26:1(9Z))
2-MLCL(16:0/16:0/16:0/0:0) => CL(14:0/16:0/16:1(11Z)/16:1(11Z))
2-MLCL(16:0/16:0/16:0/0:0) => CL(14:0/16:0/16:1(11Z)/16:1(9Z))
2-MLCL(16:0/16:0/16:0/0:0) => CL(14:0/16:0/16:1(11Z)/18:0)
2-MLCL(16:0/16:0/16:0/0:0) => CL(14:0/16:0/16:1(11Z)/18:1(11Z))
2-MLCL(16:0/16:0/16:0/0:0) => CL(14:0/16:0/16:1(11Z)/18:1(9Z))
2-MLCL(16:0/16:0/16:0/0:0) => CL(14:0/16:0/16:1(11Z)/20:0)
2-MLCL(16:0/16:0/16:0/0:0) => CL(14:0/16:0/16:1(11Z)/20:1(11Z))
2-MLCL(16:0/16:0/16:0/0:0) => CL(14:0/16:0/16:1(11Z)/20:1(13Z))
2-MLCL(16:0/16:0/16:0/0:0) => CL(14:0/16:0/16:1(11Z)/22:0)
2-MLCL(16:0/16:0/16:0/0:0) => CL(14:0/16:0/16:1(11Z)/22:1(11Z))
2-MLCL(16:0/16:0/16:0/0:0) => CL(14:0/16:0/16:1(11Z)/22:1(9Z))
2-MLCL(16:0/16:0/16:0/0:0) => CL(14:0/16:0/16:1(11Z)/24:0)
2-MLCL(16:0/16:0/16:0/0:0) => CL(14:0/16:0/16:1(11Z)/24:1(11Z))
2-MLCL(16:0/16:0/16:0/0:0) => CL(14:0/16:0/16:1(11Z)/24:1(9Z))
2-MLCL(16:0/16:0/16:0/0:0) => CL(14:0/16:0/16:1(11Z)/26:0)
2-MLCL(16:0/16:0/16:0/0:0) => CL(14:0/16:0/16:1(11Z)/26:1(11Z))
2-MLCL(16:0/16:0/16:0/0:0) => CL(14:0/16:0/16:1(11Z)/26:1(9Z))
2-MLCL(14:0/16:0/16:1(9Z)/0:0) => CL(14:0/16:0/16:1(9Z)/16:1(11Z))
2-MLCL(14:0/16:0/16:1(9Z)/0:0) => CL(14:0/16:0/16:1(9Z)/16:1(9Z))
2-MLCL(14:0/16:0/16:1(9Z)/0:0) => CL(14:0/16:0/16:1(9Z)/18:0)
2-MLCL(14:0/16:0/16:1(9Z)/0:0) => CL(14:0/16:0/16:1(9Z)/18:1(11Z))
2-MLCL(14:0/16:0/16:1(9Z)/0:0) => CL(14:0/16:0/16:1(9Z)/18:1(9Z))
2-MLCL(14:0/16:0/16:1(9Z)/0:0) => CL(14:0/16:0/16:1(9Z)/20:0)
2-MLCL(14:0/16:0/16:1(9Z)/0:0) => CL(14:0/16:0/16:1(9Z)/20:1(11Z))
2-MLCL(14:0/16:0/16:1(9Z)/0:0) => CL(14:0/16:0/16:1(9Z)/20:1(13Z))
2-MLCL(14:0/16:0/16:1(9Z)/0:0) => CL(14:0/16:0/16:1(9Z)/22:0)
2-MLCL(14:0/16:0/16:1(9Z)/0:0) => CL(14:0/16:0/16:1(9Z)/22:1(11Z))
2-MLCL(14:0/16:0/16:1(9Z)/0:0) => CL(14:0/16:0/16:1(9Z)/22:1(9Z))
2-MLCL(14:0/16:0/16:1(9Z)/0:0) => CL(14:0/16:0/16:1(9Z)/24:0)
2-MLCL(14:0/16:0/16:1(9Z)/0:0) => CL(14:0/16:0/16:1(9Z)/24:1(11Z))
2-MLCL(14:0/16:0/16:1(9Z)/0:0) => CL(14:0/16:0/16:1(9Z)/24:1(9Z))
2-MLCL(14:0/16:0/16:1(9Z)/0:0) => CL(14:0/16:0/16:1(9Z)/26:0)
2-MLCL(14:0/16:0/16:1(9Z)/0:0) => CL(14:0/16:0/16:1(9Z)/26:1(11Z))
2-MLCL(14:0/16:0/16:1(9Z)/0:0) => CL(14:0/16:0/16:1(9Z)/26:1(9Z))
2-MLCL(16:0/18:0/18:0/0:0) => CL(14:0/16:0/18:0/18:0)
2-MLCL(14:0/16:0/18:0/0:0) => CL(14:0/16:0/18:0/18:1(11Z))
2-MLCL(14:0/16:0/18:0/0:0) => CL(14:0/16:0/18:0/18:1(9Z))
2-MLCL(16:0/18:0/20:0/0:0) => CL(14:0/16:0/18:0/20:0)
2-MLCL(14:0/16:0/18:0/0:0) => CL(14:0/16:0/18:0/20:1(11Z))
2-MLCL(14:0/16:0/18:0/0:0) => CL(14:0/16:0/18:0/20:1(13Z))
2-MLCL(16:0/18:0/22:0/0:0) => CL(14:0/16:0/18:0/22:0)
2-MLCL(14:0/16:0/18:0/0:0) => CL(14:0/16:0/18:0/22:1(11Z))
2-MLCL(14:0/16:0/18:0/0:0) => CL(14:0/16:0/18:0/22:1(9Z))
2-MLCL(14:0/16:0/18:0/0:0) => CL(14:0/16:0/18:0/24:0)
2-MLCL(14:0/16:0/18:0/0:0) => CL(14:0/16:0/18:0/24:1(11Z))
2-MLCL(14:0/16:0/18:0/0:0) => CL(14:0/16:0/18:0/24:1(9Z))
2-MLCL(16:0/16:0/16:0/0:0) => CL(14:0/16:0/18:1(11Z)/18:1(11Z))
2-MLCL(16:0/16:0/16:0/0:0) => CL(14:0/16:0/18:1(11Z)/18:1(9Z))
2-MLCL(16:0/16:0/16:0/0:0) => CL(14:0/16:0/18:1(11Z)/20:0)
2-MLCL(16:0/16:0/16:0/0:0) => CL(14:0/16:0/18:1(11Z)/20:1(11Z))
2-MLCL(16:0/16:0/16:0/0:0) => CL(14:0/16:0/18:1(11Z)/20:1(13Z))
2-MLCL(16:0/16:0/16:0/0:0) => CL(14:0/16:0/18:1(11Z)/22:0)
2-MLCL(16:0/16:0/16:0/0:0) => CL(14:0/16:0/18:1(11Z)/22:1(11Z))
2-MLCL(16:0/16:0/16:0/0:0) => CL(14:0/16:0/18:1(11Z)/22:1(9Z))
2-MLCL(16:0/16:0/16:0/0:0) => CL(14:0/16:0/18:1(11Z)/24:0)
2-MLCL(16:0/16:0/16:0/0:0) => CL(14:0/16:0/18:1(11Z)/24:1(11Z))
2-MLCL(16:0/16:0/16:0/0:0) => CL(14:0/16:0/18:1(11Z)/24:1(9Z))
2-MLCL(16:0/16:0/16:0/0:0) => CL(14:0/16:0/18:1(9Z)/18:1(11Z))
2-MLCL(16:0/16:0/16:0/0:0) => CL(14:0/16:0/18:1(9Z)/18:1(9Z))
2-MLCL(16:0/16:0/16:0/0:0) => CL(14:0/16:0/18:1(9Z)/20:0)
2-MLCL(16:0/16:0/16:0/0:0) => CL(14:0/16:0/18:1(9Z)/20:1(11Z))
2-MLCL(16:0/16:0/16:0/0:0) => CL(14:0/16:0/18:1(9Z)/20:1(13Z))
2-MLCL(16:0/16:0/16:0/0:0) => CL(14:0/16:0/18:1(9Z)/22:0)
2-MLCL(16:0/16:0/16:0/0:0) => CL(14:0/16:0/18:1(9Z)/22:1(11Z))
2-MLCL(16:0/16:0/16:0/0:0) => CL(14:0/16:0/18:1(9Z)/22:1(9Z))
2-MLCL(16:0/16:0/16:0/0:0) => CL(14:0/16:0/18:1(9Z)/24:0)
2-MLCL(16:0/16:0/16:0/0:0) => CL(14:0/16:0/18:1(9Z)/24:1(11Z))
2-MLCL(16:0/16:0/16:0/0:0) => CL(14:0/16:0/18:1(9Z)/24:1(9Z))
2-MLCL(16:0/20:0/20:0/0:0) => CL(14:0/16:0/20:0/20:0)
2-MLCL(14:0/16:0/20:0/0:0) => CL(14:0/16:0/20:0/20:1(11Z))
2-MLCL(14:0/16:0/20:0/0:0) => CL(14:0/16:0/20:0/20:1(13Z))
2-MLCL(14:0/16:0/20:0/0:0) => CL(14:0/16:0/20:0/22:0)
2-MLCL(14:0/16:0/20:0/0:0) => CL(14:0/16:0/20:0/22:1(11Z))
2-MLCL(14:0/16:0/20:0/0:0) => CL(14:0/16:0/20:0/22:1(9Z))
2-MLCL(16:0/16:0/16:0/0:0) => CL(14:0/16:0/20:1(11Z)/20:1(11Z))
2-MLCL(16:0/16:0/16:0/0:0) => CL(14:0/16:0/20:1(11Z)/20:1(13Z))
2-MLCL(16:0/16:0/16:0/0:0) => CL(14:0/16:0/20:1(11Z)/22:0)
2-MLCL(16:0/16:0/16:0/0:0) => CL(14:0/16:0/20:1(11Z)/22:1(11Z))
2-MLCL(16:0/16:0/16:0/0:0) => CL(14:0/16:0/20:1(11Z)/22:1(9Z))
2-MLCL(16:0/16:0/16:0/0:0) => CL(14:0/16:0/20:1(13Z)/20:1(11Z))
2-MLCL(16:0/16:0/16:0/0:0) => CL(14:0/16:0/20:1(13Z)/20:1(13Z))
2-MLCL(16:0/16:0/16:0/0:0) => CL(14:0/16:0/20:1(13Z)/22:0)
2-MLCL(16:0/16:0/16:0/0:0) => CL(14:0/16:0/20:1(13Z)/22:1(11Z))
2-MLCL(16:0/16:0/16:0/0:0) => CL(14:0/16:0/20:1(13Z)/22:1(9Z))
2-MLCL(16:0/16:0/16:0/0:0) => CL(14:0/16:1(11Z)/14:0/16:1(11Z))
2-MLCL(16:0/16:0/16:0/0:0) => CL(14:0/16:1(11Z)/14:0/16:1(9Z))
2-MLCL(16:0/16:0/16:0/0:0) => CL(14:0/16:1(11Z)/16:1(11Z)/16:1(11Z))
2-MLCL(16:0/16:0/16:0/0:0) => CL(14:0/16:1(11Z)/16:1(11Z)/16:1(9Z))
2-MLCL(16:0/16:0/16:0/0:0) => CL(14:0/16:1(11Z)/16:1(11Z)/18:0)
2-MLCL(16:0/16:0/16:0/0:0) => CL(14:0/16:1(11Z)/16:1(11Z)/18:1(11Z))
2-MLCL(16:0/16:0/16:0/0:0) => CL(14:0/16:1(11Z)/16:1(11Z)/18:1(9Z))
2-MLCL(16:0/16:0/16:0/0:0) => CL(14:0/16:1(11Z)/16:1(11Z)/20:0)
2-MLCL(16:0/16:0/16:0/0:0) => CL(14:0/16:1(11Z)/16:1(11Z)/20:1(11Z))
2-MLCL(16:0/16:0/16:0/0:0) => CL(14:0/16:1(11Z)/16:1(11Z)/20:1(13Z))
2-MLCL(16:0/16:0/16:0/0:0) => CL(14:0/16:1(11Z)/16:1(11Z)/22:0)
2-MLCL(16:0/16:0/16:0/0:0) => CL(14:0/16:1(11Z)/16:1(11Z)/22:1(11Z))
2-MLCL(16:0/16:0/16:0/0:0) => CL(14:0/16:1(11Z)/16:1(11Z)/22:1(9Z))
2-MLCL(16:0/16:0/16:0/0:0) => CL(14:0/16:1(11Z)/16:1(11Z)/24:0)
2-MLCL(16:0/16:0/16:0/0:0) => CL(14:0/16:1(11Z)/16:1(11Z)/24:1(11Z))
2-MLCL(16:0/16:0/16:0/0:0) => CL(14:0/16:1(11Z)/16:1(11Z)/24:1(9Z))
2-MLCL(16:0/16:0/16:0/0:0) => CL(14:0/16:1(11Z)/16:1(11Z)/26:0)
2-MLCL(16:0/16:0/16:0/0:0) => CL(14:0/16:1(11Z)/16:1(11Z)/26:1(11Z))
2-MLCL(16:0/16:0/16:0/0:0) => CL(14:0/16:1(11Z)/16:1(11Z)/26:1(9Z))
2-MLCL(16:0/16:0/16:0/0:0) => CL(14:0/16:1(11Z)/16:1(9Z)/16:1(11Z))
2-MLCL(16:0/16:0/16:0/0:0) => CL(14:0/16:1(11Z)/16:1(9Z)/16:1(9Z))
2-MLCL(16:0/16:0/16:0/0:0) => CL(14:0/16:1(11Z)/16:1(9Z)/18:0)
2-MLCL(16:0/16:0/16:0/0:0) => CL(14:0/16:1(11Z)/16:1(9Z)/18:1(11Z))
2-MLCL(16:0/16:0/16:0/0:0) => CL(14:0/16:1(11Z)/16:1(9Z)/18:1(9Z))
2-MLCL(16:0/16:0/16:0/0:0) => CL(14:0/16:1(11Z)/16:1(9Z)/20:0)
2-MLCL(16:0/16:0/16:0/0:0) => CL(14:0/16:1(11Z)/16:1(9Z)/20:1(11Z))
2-MLCL(16:0/16:0/16:0/0:0) => CL(14:0/16:1(11Z)/16:1(9Z)/20:1(13Z))
2-MLCL(16:0/16:0/16:0/0:0) => CL(14:0/16:1(11Z)/16:1(9Z)/22:0)
2-MLCL(16:0/16:0/16:0/0:0) => CL(14:0/16:1(11Z)/16:1(9Z)/22:1(11Z))
2-MLCL(16:0/16:0/16:0/0:0) => CL(14:0/16:1(11Z)/16:1(9Z)/22:1(9Z))
2-MLCL(16:0/16:0/16:0/0:0) => CL(14:0/16:1(11Z)/16:1(9Z)/24:0)
2-MLCL(16:0/16:0/16:0/0:0) => CL(14:0/16:1(11Z)/16:1(9Z)/24:1(11Z))
2-MLCL(16:0/16:0/16:0/0:0) => CL(14:0/16:1(11Z)/16:1(9Z)/24:1(9Z))
2-MLCL(16:0/16:0/16:0/0:0) => CL(14:0/16:1(11Z)/16:1(9Z)/26:0)
2-MLCL(16:0/16:0/16:0/0:0) => CL(14:0/16:1(11Z)/16:1(9Z)/26:1(11Z))
2-MLCL(16:0/16:0/16:0/0:0) => CL(14:0/16:1(11Z)/16:1(9Z)/26:1(9Z))
2-MLCL(16:0/16:0/16:0/0:0) => CL(14:0/16:1(11Z)/18:0/18:0)
2-MLCL(16:0/16:0/16:0/0:0) => CL(14:0/16:1(11Z)/18:0/18:1(11Z))
2-MLCL(16:0/16:0/16:0/0:0) => CL(14:0/16:1(11Z)/18:0/18:1(9Z))
2-MLCL(16:0/16:0/16:0/0:0) => CL(14:0/16:1(11Z)/18:0/20:0)
2-MLCL(16:0/16:0/16:0/0:0) => CL(14:0/16:1(11Z)/18:0/20:1(11Z))
2-MLCL(16:0/16:0/16:0/0:0) => CL(14:0/16:1(11Z)/18:0/20:1(13Z))
2-MLCL(16:0/16:0/16:0/0:0) => CL(14:0/16:1(11Z)/18:0/22:0)
2-MLCL(16:0/16:0/16:0/0:0) => CL(14:0/16:1(11Z)/18:0/22:1(11Z))
2-MLCL(16:0/16:0/16:0/0:0) => CL(14:0/16:1(11Z)/18:0/22:1(9Z))
2-MLCL(16:0/16:0/16:0/0:0) => CL(14:0/16:1(11Z)/18:0/24:0)
2-MLCL(16:0/16:0/16:0/0:0) => CL(14:0/16:1(11Z)/18:0/24:1(11Z))
2-MLCL(16:0/16:0/16:0/0:0) => CL(14:0/16:1(11Z)/18:0/24:1(9Z))
2-MLCL(16:0/16:0/16:0/0:0) => CL(14:0/16:1(11Z)/18:1(11Z)/18:1(11Z))
2-MLCL(16:0/16:0/16:0/0:0) => CL(14:0/16:1(11Z)/18:1(11Z)/18:1(9Z))
2-MLCL(16:0/16:0/16:0/0:0) => CL(14:0/16:1(11Z)/18:1(11Z)/20:0)
2-MLCL(16:0/16:0/16:0/0:0) => CL(14:0/16:1(11Z)/18:1(11Z)/20:1(11Z))
2-MLCL(16:0/16:0/16:0/0:0) => CL(14:0/16:1(11Z)/18:1(11Z)/20:1(13Z))
2-MLCL(16:0/16:0/16:0/0:0) => CL(14:0/16:1(11Z)/18:1(11Z)/22:0)
2-MLCL(16:0/16:0/16:0/0:0) => CL(14:0/16:1(11Z)/18:1(11Z)/22:1(11Z))
2-MLCL(16:0/16:0/16:0/0:0) => CL(14:0/16:1(11Z)/18:1(11Z)/22:1(9Z))
2-MLCL(16:0/16:0/16:0/0:0) => CL(14:0/16:1(11Z)/18:1(11Z)/24:0)
2-MLCL(16:0/16:0/16:0/0:0) => CL(14:0/16:1(11Z)/18:1(11Z)/24:1(11Z))
2-MLCL(16:0/16:0/16:0/0:0) => CL(14:0/16:1(11Z)/18:1(11Z)/24:1(9Z))
2-MLCL(16:0/16:0/16:0/0:0) => CL(14:0/16:1(11Z)/18:1(9Z)/18:1(11Z))
2-MLCL(16:0/16:0/16:0/0:0) => CL(14:0/16:1(11Z)/18:1(9Z)/18:1(9Z))
2-MLCL(16:0/16:0/16:0/0:0) => CL(14:0/16:1(11Z)/18:1(9Z)/20:0)
2-MLCL(16:0/16:0/16:0/0:0) => CL(14:0/16:1(11Z)/18:1(9Z)/20:1(11Z))